MNXR108010: N-formimino-L-aspartate iminohydrolase

Reaction: N-formyl-L-aspartate + NH4(+) = N-formimidoyl-L-aspartate + H2O
Mass and charge balanced.
EC numbers: 3.5.3.5 (formimidoylaspartate deiminase)

The same reaction in each source database:
- KEGG R03188 (N-formimino-L-aspartate iminohydrolase): N-Formimino-L-aspartate + H2O <=> N-Formyl-L-aspartate + Ammonia
- MetaCyc FORMIMINOASPARTATE-DEIMINASE-RXN: H2O + N-formimino-L-aspartate = ammonium + N-formyl-L-aspartate
- Rhea 13661: N-formimidoyl-L-aspartate + H2O = N-formyl-L-aspartate + NH4(+)
- ModelSEED rxn02282 (N-Formimino-L-aspartate iminohydrolase; N-formimidoyl-L-aspartate iminohydrolase; R03188; formimidoylaspartate deiminase; formiminoaspartate deiminase): H2O + N-Formimino-L-aspartate = NH3 + N-Formyl-L-aspartate
- ModelSEED rxn32108 (N-Formimino-L-aspartate iminohydrolase; N-formimidoyl-L-aspartate iminohydrolase; formimidoylaspartate deiminase; formiminoaspartate deiminase; rxn748_x): H2O + N-Formimino-L-aspartate = NH3 + N-Formyl-L-aspartate
- ModelSEED rxn32110 (N-Formimino-L-aspartate iminohydrolase; N-formimidoyl-L-aspartate iminohydrolase; formimidoylaspartate deiminase; formiminoaspartate deiminase; rxn748_m): H2O + N-Formimino-L-aspartate = NH3 + N-Formyl-L-aspartate
- ModelSEED rxn32111 (N-Formimino-L-aspartate iminohydrolase; N-formimidoyl-L-aspartate iminohydrolase; formimidoylaspartate deiminase; formiminoaspartate deiminase; rxn748_p): H2O + N-Formimino-L-aspartate = NH3 + N-Formyl-L-aspartate
- ModelSEED rxn43187: H2O + N-Formimino-L-aspartate = N-Formyl-L-aspartate + NH4+
